LPGAT1, lysophosphatidylglycerol acyltransferase 1 (Homo sapiens)

Lipid-related gene in the LIPID MAPS Proteome Database (LMP001230). Gene ID 9926. UniProt Q92604.

Synonyms: FAM34A; FAM34A1; NET8
Alternate names: acyl-CoA:lysophosphatidylglycerol acyltransferase 1; family with sequence similarity 34, member A
Map Location: 1q32
EC Number: 2.3.1.-
Summary: Acyl-CoA:lysophosphatidylglycerol (LPG) acyltransferase catalyzes the reacylation of LPG to phosphatidylglycerol, a membrane phospholipid that is an important precursor for the synthesis of cardiolipin (Yang et al., 2004 [PubMed 15485873]).[supplied by OMIM, Mar 2008]
Function: Lysophoshatidylglycerol (LPG) specific acyltransferase that recognizes various acyl-CoAs and LPGs as substrates but demonstrates a clear preference for long chain saturated fatty acyl-CoAs and oleoyl-CoA as acyl donors. Prefers oleoyl-LPG over palmitoyl-LPG as an acyl receptor and oleoyl-CoA over lauroyl-CoA as an acyl donor.
Similarity: Belongs to the 1-acyl-sn-glycerol-3-phosphate acyltransferase family.
Subcellular Location: Endoplasmic reticulum membrane ; Multi-pass membrane protein .
Tissue Specificity: Highly expressed in liver and placenta. Also expressed in peripheral blood, lung, kidney and brain. Detected at lower levels in colon.
KEGG pathways: Glycerophospholipid metabolism
Reactome pathways: Acyl chain remodelling of PG; Glycerophospholipid biosynthesis; Phospholipid metabolism
GO function: transferase activity, transferring acyl groups (IEA)
GO process: glycerophospholipid biosynthetic process (TAS); phosphatidylglycerol acyl-chain remodeling (TAS); phospholipid metabolic process (TAS); small molecule metabolic process (TAS)
GO component: cytoplasm (IDA); endoplasmic reticulum membrane (TAS); integral component of membrane (IEA); membrane (IDA)
Domains: Phospholipid/glycerol acyltransferase